Caption: Three genes of the methionine biosynthesis pathway were positively regulated by (p)ppGpp in B. suis. The different genes encoding the enzymes involved in the pathway from L-Aspartate to L-Methionine are represented. Gene BR0793 was identified by microarray analysis and RT-qPCR, genes BR1871 and BR1274 by RT-qPCR.
Paper: Global Rsh-dependent transcription profile of Brucella suis during stringent response unravels adaptation to nutrient starvation and cross-talk with other stress responses. Nabil Hanna, et al. BMC Genomics. 2013;14:459-459. PMC3710219, F6
Pathway figure: Three genes of the methionine biosynthesis pathway were positively regulated by (p)ppGpp in B
